MNXR118118: taxoid 7beta,2alpha-hydroxylase

Reaction: 7beta-hydroxytaxusin + a reduced flavin + O2 = an oxidized flavin + 2alpha,7beta-dihydroxytaxusin + H2O
Not balanced or not checked.
Compounds:
- 7beta-hydroxytaxusin (MNXM5583; chebi:63665), C28H40O9, charge 0, SMILES C=C1[C@@H](OC(C)=O)C[C@H](O)[C@]2(C)[C@@H]1C[C@@H]1C[C@H](OC(C)=O)C(C)=C([C@@H](OC(C)=O)[C@@H]2OC(C)=O)C1(C)C
- a reduced flavin (MNXM728238; chebi:62787), C12H11N4O2*, charge 0, SMILES [*]N1C2=CC(C)=C(C)C=C2NC2=C1NC(=O)NC2=O
- O2 (MNXM735438; chebi:15379), O2, charge 0, SMILES O=O
- an oxidized flavin (MNXM729100; chebi:60531), C12H8N4O2*, charge -1, SMILES [*]N1C2=CC(C)=C(C)C=C2N=C2C(=O)[N-]C(=O)N=C21
- 2alpha,7beta-dihydroxytaxusin (MNXM97387; chebi:190506), C28H40O10, charge 0, SMILES C=C1[C@@H](OC(C)=O)C[C@H](O)[C@@]2(C)[C@@H](OC(C)=O)[C@H](OC(C)=O)C3=C(C)[C@@H](OC(C)=O)C[C@@H]([C@@H](O)[C@H]12)C3(C)C
- H2O (WATER; mnx:WATER), H2O, charge 0, SMILES [H]O[H]
EC numbers: 1.14.14.183 (taxoid 2alpha-hydroxylase)

The same reaction in each source database:
- MetaCyc RXN-13487 (taxoid 7beta,2alpha-hydroxylase): 7beta-hydroxytaxusin + a reduced [NADPH-hemoprotein reductase] + dioxygen => 2alpha, 7beta-dihydroxytaxusin + an oxidized [NADPH-hemoprotein reductase] + H2O
